L-histidine biosynthesis in Ralstonia nicotianae (strain ATCC BAA-1114 / GMI1000) (Ralstonia solanacearum)

Class: Amino-acid biosynthesis

Sub-pathway: L-histidine from 5-phospho-alpha-D-ribose 1-diphosphate
Step 1 of 9: ATP phosphoribosyltransferase regulatory subunit, gene hisZ (RSc1225), UniProt Q8Y020
  Location: Cytoplasm
  Function: Required for the first step of histidine biosynthesis. May allow the feedback regulation of ATP phosphoribosyltransferase activity by histidine.
  Evidence for the pathway: by sequence model
Step 2 of 9: Phosphoribosyl-ATP pyrophosphatase, gene hisE (RSc2944), UniProt Q8XV87, EC 3.6.1.31
  1-(5-phospho-beta-D-ribosyl)-ATP + H2O = 1-(5-phospho-beta-D-ribosyl)-5'-AMP + diphosphate + H(+) [RHEA:22828]
  Location: Cytoplasm
Step 3 of 9: Phosphoribosyl-AMP cyclohydrolase, gene hisI (RSc2945), UniProt Q8XV86, EC 3.5.4.19
  1-(5-phospho-beta-D-ribosyl)-5'-AMP + H2O = 1-(5-phospho-beta-D-ribosyl)-5-[(5-phospho-beta-D-ribosylamino)methylideneamino]imidazole-4-carboxamide [RHEA:20049]
  Cofactors: Mg(2+), Zn(2+)
  Location: Cytoplasm
  Evidence for the pathway: by sequence model
Step 4 of 9: 1-(5-phosphoribosyl)-5-[(5-phosphoribosylamino)methylideneamino] imidazole-4-carboxamide isomerase, gene hisA (RSc2947), UniProt Q8XV84, EC 5.3.1.16
  1-(5-phospho-beta-D-ribosyl)-5-[(5-phospho-beta-D-ribosylamino)methylideneamino]imidazole-4-carboxamide = 5-[(5-phospho-1-deoxy-D-ribulos-1-ylimino)methylamino]-1-(5-phospho-beta-D-ribosyl)imidazole-4-carboxamide [RHEA:15469]
  Location: Cytoplasm
Step 5 of 9: Imidazole glycerol phosphate synthase subunit HisF, gene hisF (RSc2946), UniProt Q8XV85, EC 4.3.2.10
  5-[(5-phospho-1-deoxy-D-ribulos-1-ylimino)methylamino]-1-(5-phospho-beta-D-ribosyl)imidazole-4-carboxamide + L-glutamine = D-erythro-1-(imidazol-4-yl)glycerol 3-phosphate + 5-amino-1-(5-phospho-beta-D-ribosyl)imidazole-4-carboxamide + L-glutamate + H(+) [RHEA:24793]
  Location: Cytoplasm
Step 5 of 9: Imidazole glycerol phosphate synthase subunit HisH, gene hisH (RSc2948), UniProt Q8XV83, EC 4.3.2.10, 3.5.1.2
  5-[(5-phospho-1-deoxy-D-ribulos-1-ylimino)methylamino]-1-(5-phospho-beta-D-ribosyl)imidazole-4-carboxamide + L-glutamine = D-erythro-1-(imidazol-4-yl)glycerol 3-phosphate + 5-amino-1-(5-phospho-beta-D-ribosyl)imidazole-4-carboxamide + L-glutamate + H(+) [RHEA:24793]
  L-glutamine + H2O = L-glutamate + NH4(+) [RHEA:15889]
  Location: Cytoplasm
  Evidence for the pathway: by sequence model
Step 6 of 9: Imidazoleglycerol-phosphate dehydratase, gene hisB (RSc2950), UniProt Q8XV81, EC 4.2.1.19
  D-erythro-1-(imidazol-4-yl)glycerol 3-phosphate = 3-(imidazol-4-yl)-2-oxopropyl phosphate + H2O [RHEA:11040]
  Location: Cytoplasm
  Evidence for the pathway: by sequence model
Step 7 of 9: Histidinol-phosphate aminotransferase 1, gene hisC1 (RSc2951), UniProt Q8XV80, EC 2.6.1.9
  L-histidinol phosphate + 2-oxoglutarate = 3-(imidazol-4-yl)-2-oxopropyl phosphate + L-glutamate [RHEA:23744]
  Cofactors: pyridoxal 5'-phosphate
Step 7 of 9: Histidinol-phosphate aminotransferase 2, gene hisC2 (RSc0905), UniProt Q8Y0Y8, EC 2.6.1.9
  L-histidinol phosphate + 2-oxoglutarate = 3-(imidazol-4-yl)-2-oxopropyl phosphate + L-glutamate [RHEA:23744]
  Cofactors: pyridoxal 5'-phosphate
Step 9 of 9: Histidinol dehydrogenase, gene hisD (RSc2952), UniProt Q8XV79, EC 1.1.1.23
  L-histidinol + 2 NAD(+) + H2O = L-histidine + 2 NADH + 3 H(+) [RHEA:20641]
  Cofactors: Zn(2+)
  Evidence for the pathway: by sequence model
